RHEA:65728: alkyl sulfatase

Enzyme classification: EC 1.14.11.77, alkyl sulfatase
Equation: hexyl sulfate + 2-oxoglutarate + O2 = hexanal + sulfate + succinate + CO2 + H(+)
Left side:
- hexyl sulfate [hexyl sulfate(1−)]: CHEBI:157688; formula C6H13O4S, charge -1; SMILES CCCCCCOS(=O)(=O)[O-]
- 2-oxoglutarate [2-oxoglutarate(2−)]: CHEBI:16810; formula C5H4O5, charge -2; SMILES O=C([O-])CCC(=O)C(=O)[O-]
- O2 [dioxygen]: CHEBI:15379; formula O2, charge 0; SMILES O=O
Right side:
- hexanal: CHEBI:88528; formula C6H12O, charge 0; SMILES CCCCCC=O
- sulfate: CHEBI:16189; formula O4S, charge -2; SMILES O=S(=O)([O-])[O-]
- succinate [succinate(2−)]: CHEBI:30031; formula C4H4O4, charge -2; SMILES O=C([O-])CCC(=O)[O-]
- CO2 [carbon dioxide]: CHEBI:16526; formula CO2, charge 0; SMILES O=C=O
- H(+) [hydron]: CHEBI:15378; formula H, charge 1; SMILES [H+]
Reaction SMILES (left to right): CCCCCCOS(=O)(=O)[O-].O=C([O-])CCC(=O)C(=O)[O-].O=O>>[H]C(=O)CCCCC.O=S(=O)([O-])[O-].O=C([O-])CCC(=O)[O-].O=C=O.[H+]
Status: approved, chemically balanced.
Cross-references: MetaCyc RXN-20183
Specific form of: a primary linear alkyl sulfate ester + 2-oxoglutarate + O2 = an aldehyde + sulfate + succinate + CO2 + H(+) (RHEA:65716)

Enzymes curated in Swiss-Prot (2 proteins, 2 organisms):
- Mycobacterium tuberculosis (strain ATCC 25618 / H37Rv): Rv3406, Alpha-ketoglutarate-dependent sulfate ester dioxygenase (P9WKZ1; experimental; PMID:23762287)
- Pseudomonas putida (Arthrobacter siderocapsulatus): atsK, Alpha-ketoglutarate-dependent sulfate ester dioxygenase (Q9WWU5; experimental; PMID:10913158)

Literature: PMID:10913158, PMID:23762287
